Organism: Rattus norvegicus
Assembly: Heterodimer

Components:
Bcl2 (Apoptosis regulator Bcl-2, UniProt P49950)
Bid (BH3-interacting domain death agonist, UniProt Q9JLT6)

Evidence: biological system reconstruction evidence based on orthology evidence used in manual assertion (ECO:0005544)
References: PMID 14634621

Complex: BID:BCL-2 complex
Complex Portal accession: CPX-2023
Also called: BID:BCL-2; BID:BCL2; BCL-2:BID

BH3 domain-containing BID interacts with BCL-2. BCL-2 inhibits BID-induced cytochrome c leakage from mitochondria without ameliorating BID processing or tBID translocation to mitochondria.

Gene Ontology: negative regulation of apoptotic process (GO:0043066); BID-BCL-2 complex (GO:0097139)